An enzyme

[Reaction]
  2 S-adenosyl 3-(methylsulfanyl)propylamine + spermidine = 2 S-methyl-5'-thioadenosine + N4-bis(aminopropyl)spermidine (overall reaction)
  (1a) S-adenosyl 3-(methylsulfanyl)propylamine + spermidine = S-methyl-5'-thioadenosine + N4-aminopropylspermidine
  (1b) S-adenosyl 3-(methylsulfanyl)propylamine + N4-aminopropylspermidine = S-methyl-5'-thioadenosine + N4-bis(aminopropyl)spermidine

[Reactions in KEGG]
  2 S-Adenosylmethioninamine + Spermidine <=> 2 5'-Methylthioadenosine + N4-Bis(aminopropyl)spermidine (R11154)
  S-Adenosylmethioninamine + Spermidine <=> 5'-Methylthioadenosine + N4-Aminopropylspermidine (R11159)
  S-Adenosylmethioninamine + N4-Aminopropylspermidine <=> 5'-Methylthioadenosine + N4-Bis(aminopropyl)spermidine (R11160)

[Substrates]
  S-adenosyl 3-(methylsulfanyl)propylamine; spermidine; N4-aminopropylspermidine

[Products]
  S-methyl-5'-thioadenosine; N4-bis(aminopropyl)spermidine; N4-aminopropylspermidine

Name of this enzyme: N4-bis(aminopropyl)spermidine synthase
EC 2.5.1.128
Class: Transferases > Transferring alkyl or aryl groups, other than methyl groups > Transferring alkyl or aryl groups, other than methyl groups (only sub-subclass identified to date)
Systematic name: S-adenosyl 3-(methylsulfanyl)propylamine:spermidine 3-aminopropyltransferase [N4-bis(aminopropyl)spermidine synthesizing]

[Comment]
  The enzyme, characterized from the thermophilic archaeon Thermococcus kodakarensis, synthesizes the branched-chain polyamine N4-bis(aminopropyl)spermidine, which is required for cell growth at high-temperature. When spermine is used as substrate, the enzyme forms N4-aminopropylspermine.

[Orthologs]
  N4-bis(aminopropyl)spermidine synthase (bpsA, K07057)

[History]
  EC 2.5.1.128 created 2014

[References]
  Okada K et al. Identification of a novel aminopropyltransferase involved in the synthesis of branched-chain polyamines in hyperthermophiles. J Bacteriol 196:1866-76 (2014) PMID:24610711
